XMP biosynthesis via salvage pathway in Escherichia coli O7:K1 (strain IAI39 / ExPEC)

Class: Purine metabolism

Sub-pathway: XMP from xanthine
Step 1 of 1: Xanthine-guanine phosphoribosyltransferase, gene gpt (ECIAI39_0413), UniProt B7NK87, EC 2.4.2.-, 2.4.2.22
  guanine + 5-phospho-alpha-D-ribose 1-diphosphate => GMP + diphosphate [RHEA:25424]
  xanthine + 5-phospho-alpha-D-ribose 1-diphosphate => XMP + diphosphate [RHEA:10800]
  hypoxanthine + 5-phospho-alpha-D-ribose 1-diphosphate => IMP + diphosphate [RHEA:17973]
  Cofactors: Mg(2+)
  Location: Cell inner membrane; Peripheral membrane protein
  Evidence for the pathway: by sequence model
